Protein Arginine Methylation: An Emerging Modification in Cancer Immunity and Immunotherapy
Protein Arginine Methylation: An Emerging Modification in Cancer Immunity and Immunotherapy. Weijing Dai, et al. Front Immunol. 2022;13:865964. PMC9046588, F4

Characteristics of the PRMTs and their interactions in RIG-I pathway. PRMT7 mono-methylates MAVS and inhibits its interaction with RIG-I, inactivating TBK1/IKKϵ signaling and reducing type I IFN production. Additionally, PRMT2, PRMT3, and PRMT7 suppress the auto-ubiquitination of TRAF6 and compete with MAVS for TRAF6 binding, thereby preventing TBK1/IKKϵ recruitment to MAVS. MAVS, mitochondrial antiviral signaling protein; RIG-I, retinoic acid-inducible gene I; TBK1, TANK-binding kinase 1.

Automatic matches of the figure's words to Homo sapiens gene names (unchecked): TRAF6, MAVS, PRMT2, PRMT7, PRMT3, IRF3, IRF7
